UTP---glucose-1-phosphate uridylyltransferase
EC 2.7.7.9
Class: Transferases > Transferring phosphorus-containing groups > Nucleotidyltransferases
Systematic name: UTP:alpha-D-glucose-1-phosphate uridylyltransferase
Also called: UDP glucose pyrophosphorylase; glucose-1-phosphate uridylyltransferase; UDPG phosphorylase; UDPG pyrophosphorylase; uridine 5'-diphosphoglucose pyrophosphorylase; uridine diphosphoglucose pyrophosphorylase; uridine diphosphate-D-glucose pyrophosphorylase; uridine-diphosphate glucose pyrophosphorylase

Reaction
  UTP + alpha-D-glucose 1-phosphate = diphosphate + UDP-glucose

Reactions in KEGG
  UTP + D-Glucose 1-phosphate <=> Diphosphate + UDP-glucose (R00289)

Substrates
  UTP; alpha-D-glucose 1-phosphate

Products
  diphosphate; UDP-glucose

Pathways
  Pentose and glucuronate interconversions (map00040)
  Galactose metabolism (map00052)
  Starch and sucrose metabolism (map00500)
  Amino sugar and nucleotide sugar metabolism (map00520)
  O-Antigen nucleotide sugar biosynthesis (map00541)
  Glycerolipid metabolism (map00561)
  Metabolic pathways (map01100)
  Biosynthesis of secondary metabolites (map01110)

Orthologs
  UTP---glucose-1-phosphate uridylyltransferase (UGP3, K22920): Arabidopsis UGP3
  UTP---glucose-1-phosphate uridylyltransferase (cugP, K28660)
  UTP--glucose-1-phosphate uridylyltransferase (UGP2, galU, K00963): human UGP2; budding yeast YHL012W, UGP1; Arabidopsis UGP1, UGP2; E. coli galU, galF

History
  EC 2.7.7.9 created 1961

References
  KALCKAR HM. The role of phosphoglycosyl compounds in the biosynthesis of nucleosides and nucleotides. Biochim Biophys Acta 12:250-64 (1953) PMID:13115434
  Kamogawa A and Kurahashi K. Purification and properties of uridinediphosphate glucose pyrophosphorylase from Escherichia coli K12. J Biochem (Tokyo) 57:758-65 (1965) PMID:4284510
  Lobelle-Rich PA and Reeves RE. Separation and characterization of two UTP-utilizing hexose phosphate uridylyltransferases from Entamoeba histolytica. Mol Biochem Parasitol 7:173-82 (1983) PMID:6304512
  SMITH EE and MILLS GT. The uridyl transferase of mammary gland. Biochim Biophys Acta 18:152 (1955) PMID:13260264
  Turnquist RL et al. Uridine diphosphate glucose pyrophosphorylase. Crystallization and properties of the enzyme from rabbit liver and species comparisons. J Biol Chem 249:7695-700 (1974) PMID:4436332
